Organism: Homo sapiens
Source: UniProt location, location

Members (5):
1. ANXA1, DBH, GRP, RESP18, SERPINI1

Category: Secretory vesicle lumen